PMID:26644517 mouse
Organism: Mus musculus
Type: Gene Ontology causal activity model

Activities:
1. activity of Krt8 [direct assay: PMID 26644517]
   occurs in: intestine [PMID 26644517]
2. activity of Krt18 [direct assay: PMID 26644517]
   occurs in: intestine [PMID 26644517]
3. activity of Krt19 [direct assay: PMID 26644517]
   occurs in: intestine [PMID 26644517]
4. activity of Flg [direct assay: PMID 26644517]
   occurs in: keratohyalin granule [PMID 26644517]
5. activity of Krt1 [direct assay: PMID 26644517]
   occurs in: cornified envelope [PMID 26644517]
6. activity of Krt10 [direct assay: PMID 26644517]
   occurs in: cornified envelope [PMID 26644517]
7. activity of Krt77 [direct assay: PMID 26644517]
   occurs in: cornified envelope [PMID 26644517]
8. activity of Krt75 [direct assay: PMID 26644517]
   occurs in: cornified envelope [PMID 26644517]
9. activity of Krt78 [direct assay: PMID 26644517]
   occurs in: cornified envelope [PMID 26644517]
10. activity of Krt5 [direct assay: PMID 26644517]
   occurs in: cornified envelope [PMID 26644517]
11. activity of Krt14 [direct assay: PMID 26644517]
   occurs in: cornified envelope [PMID 26644517]
12. activity of Krt16 [direct assay: PMID 26644517]
   occurs in: cornified envelope [PMID 26644517]
13. activity of Krt17 [direct assay: PMID 26644517]
   occurs in: cornified envelope [PMID 26644517]
14. activity of Ppl [direct assay: PMID 26644517]
   occurs in: cornified envelope [PMID 26644517]
15. activity of Evpl [direct assay: PMID 26644517]
   occurs in: cornified envelope [PMID 26644517]
16. activity of Jup [direct assay: PMID 26644517]
   occurs in: cornified envelope [PMID 26644517]
17. activity of Pkp1 [direct assay: PMID 26644517]
   occurs in: cornified envelope [PMID 26644517]
18. activity of Pkp3 [direct assay: PMID 26644517]
   occurs in: cornified envelope [PMID 26644517]
19. activity of Loricrin [direct assay: PMID 26644517]
   occurs in: cornified envelope [PMID 26644517]
20. activity of Hrnr [direct assay: PMID 26644517]
   occurs in: cornified envelope [PMID 26644517]
21. activity of Flg [direct assay: PMID 26644517]
   occurs in: cornified envelope [PMID 26644517]
22. activity of Flg2 [direct assay: PMID 26644517]
   occurs in: cornified envelope [PMID 26644517]
23. activity of Klk6 [direct assay: PMID 26644517]
   occurs in: cornified envelope [PMID 26644517]
24. activity of Klk7 [direct assay: PMID 26644517]
   occurs in: cornified envelope [PMID 26644517]
25. activity of Capn1 [direct assay: PMID 26644517]
   occurs in: cornified envelope [PMID 26644517]
26. activity of Casp14 [direct assay: PMID 26644517]
   occurs in: cornified envelope [PMID 26644517]
27. activity of Serpinb12 [direct assay: PMID 26644517]
   occurs in: cornified envelope [PMID 26644517]
28. activity of Serpinb2 [direct assay: PMID 26644517]
   occurs in: cornified envelope [PMID 26644517]
29. activity of Serpinb5 [direct assay: PMID 26644517]
   occurs in: cornified envelope [PMID 26644517]
30. activity of Nucleolin [direct assay: PMID 26644517]
   occurs in: cornified envelope [PMID 26644517]
31. activity of S100a9 [direct assay: PMID 26644517]
   occurs in: cornified envelope [PMID 26644517]
32. activity of Anxa1 [direct assay: PMID 26644517]
   occurs in: cornified envelope [PMID 26644517]
33. activity of Anxa2 [direct assay: PMID 26644517]
   occurs in: cornified envelope [PMID 26644517]
34. activity of Hspb1 [direct assay: PMID 26644517]
   occurs in: cornified envelope [PMID 26644517]
35. activity of Lgals3 [direct assay: PMID 26644517]
   occurs in: cornified envelope [PMID 26644517]
36. activity of Lgals7 [direct assay: PMID 26644517]
   occurs in: cornified envelope [PMID 26644517]
37. activity of Hspd1 [direct assay: PMID 26644517]
   occurs in: mitochondrion [PMID 26644517]
38. activity of Sdha [direct assay: PMID 26644517]
   occurs in: mitochondrion [PMID 26644517]
39. activity of mt-Co1 [direct assay: PMID 26644517]
   occurs in: mitochondrion [PMID 26644517]
40. activity of Ndufa9 [direct assay: PMID 26644517]
   occurs in: mitochondrion [PMID 26644517]
41. activity of Ndufv2 [direct assay: PMID 26644517]
   occurs in: mitochondrion [PMID 26644517]

Gene products: Anxa1, Anxa2, Capn1, Casp14, Evpl, Flg, Flg2, Hrnr, Hspb1, Hspd1, Jup, Klk6, Klk7, Krt1, Krt10, Krt14, Krt16, Krt17, Krt18, Krt19, Krt5, Krt75, Krt77, Krt78, Krt8, Lgals3, Lgals7, Loricrin, Ndufa9, Ndufv2, Nucleolin, Pkp1, Pkp3, Ppl, S100a9, Sdha, Serpinb12, Serpinb2, Serpinb5, mt-Co1